HSD17B6, hydroxysteroid (17-beta) dehydrogenase 6 (Homo sapiens)
============================================================

Lipid-related gene in the LIPID MAPS Proteome Database (LMP006664). Gene ID 8630. UniProt O14756.

Synonyms: HSE; RODH; SDR9C6
Alternate names: 17-beta-hydroxysteroid dehydrogenase type 6; 17-beta-HSD 6; oxidoreductase; 3-alpha->beta-HSE; retinol dehydrogenase; 3-hydroxysteroid epimerase; 3-alpha->beta-hydroxysteroid epimerase; 3(alpha->beta)-hydroxysteroid epimerase; 3(alpha->beta)-hydroxysteroid epimerasel; oxidative 3-alpha hydroxysteroid dehydrogenase; oxidative 3-alpha-hydroxysteroid-dehydrogenase; hydroxysteroid (17-beta) dehydrogenase 6 homolog; short chain dehydrogenase/reductase family 9C, member 6; NAD+ -dependent 3 alpha-hydroxysteroid dehydrogenase 3-hydroxysteroid epimerase
Map Location: 12q13
EC Number: 1.1.1.105
Summary: The protein encoded by this gene has both oxidoreductase and epimerase activities and is involved in androgen catabolism. The oxidoreductase activity can convert 3 alpha-adiol to dihydrotestosterone, while the epimerase activity can convert androsterone to epi-androsterone. Both reactions use NAD+ as the preferred cofactor. This gene is a member of the retinol dehydrogenase family. [provided by RefSeq, Aug 2013]
Biophysicochemical Properties: Kinetic parameters: KM=0.19 uM for NAD {ECO
Catalytic Activity: 17-beta-estradiol + NAD(P)(+) = estrone + NAD(P)H.
Catalytic Activity: All-trans-retinol-[cellular-retinol-binding- protein] + NAD(+) = all-trans-retinal-[cellular-retinol-binding- protein] + NADH.
Catalytic Activity: Testosterone + NAD(+) = androstenedione + NADH.
Function: NAD-dependent oxidoreductase with broad substrate specificity that shows both oxidative and reductive activity (in vitro). Has 17-beta-hydroxysteroid dehydrogenase activity towards various steroids (in vitro). Converts 5-alpha-androstan-3- alpha,17-beta-diol to androsterone and estradiol to estrone (in vitro). Has 3-alpha-hydroxysteroid dehydrogenase activity towards androsterone (in vitro). Has retinol dehydrogenase activity towards all-trans-retinol (in vitro). Can convert androsterone to epi-androsterone. Androsterone is first oxidized to 5-alpha- androstane-3,17-dione and then reduced to epi-andosterone. Can act on both C-19 and C-21 3-alpha-hydroxysteroids. {ECO
Similarity: Belongs to the short-chain dehydrogenases/reductases (SDR) family.
Subcellular Location: Microsome membrane ; Peripheral membrane protein ; Lumenal side . Early endosome membrane {ECO
Tissue Specificity: Detected in liver and prostate (at protein level). Detected in adult liver, lung, brain, placenta, prostate, adrenal gland, testis, mammary gland, spleen, spinal cord and uterus. Detected in caudate nucleus, and at lower levels in amygdala, corpus callosum, hippocampus, substantia nigra and thalamus. Detected in fetal lung, liver and brain.
KEGG pathways: Retinol metabolism; Steroid hormone biosynthesis
Reactome pathways: The canonical retinoid cycle in rods (twilight vision); Visual phototransduction
GO function: catalytic activity (TAS); electron carrier activity (TAS); estradiol 17-beta-dehydrogenase activity (IEA); oxidoreductase activity (NAS); retinol dehydrogenase activity (IEA); testosterone dehydrogenase (NAD+) activity (IEA)
GO process: androgen biosynthetic process (NAS); androgen catabolic process (TAS)
GO component: endoplasmic reticulum (IEA); endosome (IEA); intracellular (NAS); membrane (IEA)
Domains: Glucose/ribitol dehydrogenase; NAD(P)-binding domain; Short-chain dehydrogenase/reductase SDR; Short-chain dehydrogenase/reductase, conserved site